Curated chemical-gene interactions, Comparative Toxicogenomics Database
Organism: organism not stated

Interactions in context:
- OCRL protein results in increased hydrolysis of the compound (PMID 9430698)

Compound: inositol-1,3,4,5-tetrakisphosphate (MeSH C081655)
